Reaction: Coenzyme A + Homocitrate <-> H2O + Acetyl-CoA + 2-Oxoglutarate (SABIO-RK)

Azotobacter vinelandii: homocitrate synthase (EC 2.3.3.14), nifV (P05342). Source: Purification of the Azotobacter vinelandii nifV- encoded homocitrate synthase (PMID 9294461).
  2-Oxoglutarate + H2O + Acetyl-CoA => Homocitrate + Coenzyme A; recombinant; pH 8; Vmax 1.217e-05 mol s^-1 g^-1, concentration(2-Oxoglutarate) 0.01 M, Km(Acetyl-CoA) 6e-05 M
  Acetyl-CoA + H2O + 2-Oxoglutarate => Homocitrate + Coenzyme A; recombinant; pH 8; Km(2-Oxoglutarate) 0.00224 M, Vmax 1.25e-05 mol s^-1 g^-1, concentration(Acetyl-CoA) 0.0002 M
Saccharomyces cerevisiae: homocitrate synthase (EC 2.3.3.14).
  2-Oxoglutarate + Acetyl-CoA + H2O => Coenzyme A + Homocitrate; rate law Uncompetitive inhibition; pH 7.5, 25 °C; Ki(desulfo-CoA) 2.1e-05 ± 1e-06 M, concentration(Acetyl-CoA) 3.1e-05 M
Saccharomyces cerevisiae: homocitrate synthase (EC 2.3.3.14), LYS20 (P48570), LYS21 (Q12122). Source: Kinetic Mechanism of Histidine-Tagged Homocitrate Synthase from Saccharomyces cerevisiae (PMID 15362863).
  2-Oxoglutarate + H2O + Acetyl-CoA => Homocitrate + Coenzyme A; inhibited by desulfo-CoA; rate law Noncompetitive inhibition; pH 7.5, 25 °C; Ki(desulfo-CoA) 0.00018 ± 5e-05 M, concentration(2-Oxoglutarate) 0.005 M, Ki(desulfo-CoA) 1.4e-05 ± 2e-06 M
Saccharomyces cerevisiae: homocitrate synthase (EC 2.3.3.14), LYS21 (Q12122), LYS20 (P48570). Source: Kinetic Mechanism of Histidine-Tagged Homocitrate Synthase from Saccharomyces cerevisiae (PMID 15362863).
  2-Oxoglutarate + Acetyl-CoA + H2O => Homocitrate + Coenzyme A; rate law Sequential ordered Bi Bi; pH 7.5, 25 °C; kcat/Km(2-Oxoglutarate) 2.5e+05 ± 2e+04 M^-1 s^-1, Ki(2-Oxoglutarate) 0.0251 ± 0.0025 M, Kd(Acetyl-CoA) 0.00045 ± 1e-05 M, kcat/Km(2-Oxoglutarate) 180 ± 14 M^-1 s^-1, Km(2-Oxoglutarate) 0.0033 ± 0.0002 M, concentration(Acetyl-CoA) 1.25e-05 to 0.000125 M, concentration(2-Oxoglutarate) 0.001 to 0.01 M, Kd(2-Oxoglutarate) 0.026 ± 0.001 M, Km(Acetyl-CoA) 2.4e-06 ± 2e-07 M, Kd(Coenzyme A) 0.00017 ± 1e-05 M, kcat 0.6 ± 0.03 s^-1
  Acetyl-CoA + H2O + 2-Oxoglutarate => Coenzyme A + Homocitrate; inhibited by Citrate; rate law Competitive inhibition; pH 7.5, 25 °C; Ki(Citrate) 0.0135 ± 0.001 M, concentration(Acetyl-CoA) 3.1e-05 M
  Acetyl-CoA + H2O + 2-Oxoglutarate => Homocitrate + Coenzyme A; inhibited by Citrate; rate law Noncompetitive inhibition; pH 7.5, 25 °C; Ki(Citrate) 0.019 ± 0.002 M, concentration(2-Oxoglutarate) 0.005 M, Ki(Citrate) 0.2 ± 0.06 M
  H2O + 2-Oxoglutarate + Acetyl-CoA => Homocitrate + Coenzyme A; rate law Noncompetitive inhibition; pH 7.5, 25 °C; Ki(Coenzyme A) 8e-06 ± 2e-06 M, Ki(Coenzyme A) 3.3e-05 ± 9e-06 M, concentration(2-Oxoglutarate) 0.005 M
  H2O + Acetyl-CoA + 2-Oxoglutarate => Homocitrate + Coenzyme A; inhibited by desulfo-CoA; rate law Uncompetitive inhibition; pH 7.5, 25 °C; concentration(Acetyl-CoA) 3.1e-05 M, Ki(Coenzyme A) 2.4e-05 ± 5e-07 M
Thermus thermophilus: homocitrate synthase (EC 2.3.3.14), lys20 (O87198). Source: Characterization of bacterial homocitrate synthase involved in lysine biosynthesis (PMID 12095615).
  Acetyl-CoA + H2O + 2-Oxoglutarate => Homocitrate + Coenzyme A; recombinant; pH 7.5, 50 °C; concentration(unknown compound) 0.035 mg/ml, concentration(2-Oxoglutarate) 0 to 0.0005 M, Km(2-Oxoglutarate) 4.4e-05 ± 5e-06 M, kcat 0.9833 ± 0.01667 s^-1, kcat/Km(2-Oxoglutarate) 2.167e+04 M^-1 s^-1, concentration(Acetyl-CoA) 5e-05 M
  Acetyl-CoA + H2O + 2-Oxoglutarate => Coenzyme A + Homocitrate; recombinant; pH 7.5, 50 °C; Km(Acetyl-CoA) 3.2e-05 ± 6e-06 M, concentration(unknown compound) 0.035 mg/ml, kcat 1.533 ± 0.1667 s^-1, concentration(Acetyl-CoA) 0 to 5e-05 M, concentration(2-Oxoglutarate) 0.0005 M, kcat/Km(Acetyl-CoA) 4.833e+04 M^-1 s^-1
  H2O + 2-Oxoglutarate + Acetyl-CoA => Homocitrate + Coenzyme A; inhibited by Lysine; rate law Competitive inhibition; recombinant; pH 7.5, 50 °C; Ki(Lysine) 9.4e-06 M, concentration(Lysine) 0 to 4e-05 M, concentration(2-Oxoglutarate) 0 to 0.0005 M, concentration(Acetyl-CoA) 5e-05 M, concentration(unknown compound) 0.035 mg/ml